S15 - Streptococcaceae
Streptococcaceae, RegPrecise 3

Biological process: Ribosome biogenesis
Regulator family: RF00114
Regulator type: RNA regulatory element
Genomes: Streptococcus pyogenes M1 GAS (1 genes); Streptococcus pneumoniae TIGR4 (1 genes); Streptococcus agalactiae 2603V/R (1 genes); Streptococcus mutans UA159 (1 genes); Streptococcus uberis 0140J (1 genes); Lactococcus lactis subsp. cremoris SK11 (1 genes); Lactococcus lactis subsp. lactis Il1403 (1 genes); Streptococcus thermophilus CNRZ1066 (1 genes); Streptococcus mitis B6 (1 genes); Streptococcus sanguinis SK36 (1 genes); Streptococcus suis 05ZYH33 (1 genes); Streptococcus gordonii str. Challis substr. CH1 (1 genes); Streptococcus dysgalactiae subsp. equisimilis GGS_124 (1 genes); Streptococcus equi subsp. zooepidemicus MGCS10565 (1 genes); Streptococcus gallolyticus UCN34 (1 genes)

Regulated gene orthologs, most conserved first:
- rpsO (SSU ribosomal protein S15p (S13e)): 15 of 15 genomes (SPy1955, SP_1626, SAG0202, SMU.154, SUB0266, LACR_2081, L0392, str0154, smi_0656, SSA_2058, SSU05_1934, SGO_0333, SDEG_0253, Sez_1758, GALLO_0219)
